MNXR165622: nucleoside-triphosphate--adenylate kinase

Reaction: ADP (MNXM40333) + a ribonucleoside 5'-diphosphate (MNXM735700) = AMP (MNXM728294) + a ribonucleoside 5'-triphosphate (MNXM729013)
Not balanced or not checked.
Compounds:
- ADP (MNXM40333; chebi:456216), C10H12N5O10P2, charge -3, SMILES NC1=NC=NC2=C1N=CN2[C@@H]1O[C@H](COP(=O)([O-])OP(=O)([O-])[O-])[C@@H](O)[C@H]1O
- a ribonucleoside 5'-diphosphate (MNXM735700; chebi:57930), C5H8O10P2*, charge -3, SMILES [*][C@@H]1O[C@H](COP(=O)([O-])OP(=O)([O-])[O-])[C@@H](O)[C@H]1O
- AMP (MNXM728294; chebi:456215), C10H12N5O7P, charge -2, SMILES NC1=NC=NC2=C1N=CN2[C@@H]1O[C@H](COP(=O)([O-])[O-])[C@@H](O)[C@H]1O
- a ribonucleoside 5'-triphosphate (MNXM729013; chebi:61557), C5H8O13P3*, charge -4, SMILES [*][C@@H]1O[C@H](COP(=O)([O-])OP(=O)([O-])OP(=O)([O-])[O-])[C@@H](O)[C@H]1O
EC numbers: 2.7.4.10 (nucleoside-triphosphate--adenylate kinase)

The same reaction in each source database:
- Rhea 13749: a ribonucleoside 5'-triphosphate + AMP = a ribonucleoside 5'-diphosphate + ADP
